15-hydroxy-11,12-epoxyeicosatrienoic acid
Mus musculus, Comparative Toxicogenomics Database, MeSH C528813

Interactions in context:
- [ALOX15 protein affects the metabolism of Arachidonic Acid] which results in increased abundance of 15-hydroxy-11,12-epoxyeicosatrienoic acid (PMID 21193584)
